Organism: Escherichia coli K-12 MG1655
EC: 4.2.1.46
General function: Involved in dTDP-glucose 4,6-dehydratase activity
Specific function: Catalyzes the dehydration of dTDP-D-glucose to form dTDP-6-deoxy-D-xylo-4-hexulose via a three-step process involving oxidation, dehydration and reduction

## Metabolites
4,6-Dideoxy-4-oxo-dTDP-D-glucose; dTDP-D-Glucose; TDP-Glucose; Water

## Gene Ontology
Function: binding; carbon-oxygen lyase activity; catalytic activity; coenzyme binding; cofactor binding; dTDP-glucose 4,6-dehydratase activity; hydro-lyase activity; lyase activity
Process: cellular metabolic process; cellular nitrogen compound metabolic process; metabolic process; nitrogen compound metabolic process; nucleobase, nucleoside, nucleotide and nucleic acid metabolic process; nucleotide-sugar metabolic process

## References
PMID 9278503, PMID 16738553, PMID 9097040, PMID 7517391

Protein: dTDP-glucose 4,6-dehydratase 1 (rfbB, b2041, UniProt P37759)